MNXR135564: R07470

Reaction: AH2 + typhasterol + O2 = A + castasterone + H2O
Not balanced or not checked.
Compounds:
- AH2 (MNXM1102421; seedM:cpd11610)
- typhasterol (MNXM479117; chebi:27173), C28H48O4, charge 0, SMILES CC(C)[C@H](C)[C@@H](O)[C@H](O)[C@@H](C)[C@H]1CC[C@H]2[C@@H]3CC(=O)[C@H]4C[C@H](O)CC[C@]4(C)[C@H]3CC[C@]12C
- O2 (MNXM735438; chebi:15379), O2, charge 0, SMILES O=O
- A (MNXM35; chebi:13193), H4*, charge 0, SMILES [H][*]([H])([H])[H]
- castasterone (MNXM736443; chebi:23051), C28H48O5, charge 0, SMILES CC(C)[C@H](C)[C@@H](O)[C@H](O)[C@@H](C)[C@H]1CC[C@H]2[C@@H]3CC(=O)[C@H]4C[C@H](O)[C@H](O)C[C@]4(C)[C@H]3CC[C@]12C
- H2O (WATER; mnx:WATER), H2O, charge 0, SMILES [H]O[H]

The same reaction in each source database:
- ModelSEED rxn07302 (R07470): O2 + AH2 + Typhasterol = H2O + A + Castasterone
